Nitrogen metabolism

Organism: Theileria parva Muguga
Source: Library of Apicomplexan Metabolic Pathways (LAMP)

Enzymes:
- Glutamate dehydrogenase (NAD-specific); EC Number: 1.4.1.2; Gene id: TP04_0883
- Glutamate dehydrogenase (NADP-specific); EC Number: 1.4.1.4; Gene id: Missing in annotation (Absent)
- Nitrate reductase; EC Number: 1.7.1.3; Gene id: TP02_0545
- Nitrite reductase; EC Number: 1.7.1.4; Gene id: TP03_0672
- Carbamoyl-phosphate synthase; EC Number: 6.3.4.16; Gene id: TP03_0048
- Nitrite transporter; EC Number: none; Gene id: TP02_0918

Nitrogen metabolism pathway is a metabolic capability which is same in Toxoplasma gondii and Plasmodium falciparum. This shows the utilisation of nitrate and nitrite from host as source of nitrogen and the de novo synthesis of non essential amino acids glutamate and glutamine from it. The nitrogen metabolism pathway of Piroplasma species possess the capability to utilise nitrites and nitrates to produce glutamate and carbamoyl phosphate. The de novo synthesis of glutamine is absent in these species

Sources and fates of metabolites:
- substrate Nitrate, from Host
- product Carbamoylphosphate, used in Pyrimidine metabolism
- substrate Nitrite, from Host
- product L-Glutamate, used in Glutamate metabolism
